Subunit: NEIL3
Organism: Homo sapiens

Complexes listed under this subunit:
1. NEIL3 x2 [PDB; PDB:7jl5]